MNXR194857: arsenate-mycothiol transferase

Reaction: Arseno-mycothiol (MNXM1133029) + H2O (WATER) = arsenate (MNXM1137656) + 2 H(+) (MNXM1) + mycothiol (MNXM726899)
Mass and charge balanced.
Compounds:
- Arseno-mycothiol (MNXM1133029; sabiorkM:31535), C17H31AsN2O15S, charge 0, SMILES CC(O)=N[C@@H](CS[As](=O)(O)O)C(O)=N[C@H]1[C@@H](OC2[C@H](O)[C@H](O)C(O)[C@H](O)[C@H]2O)O[C@H](CO)[C@@H](O)[C@@H]1O
- H2O (WATER; mnx:WATER), H2O, charge 0, SMILES [H]O[H]
- arsenate (MNXM1137656; chebi:48597), HAsO4, charge -2, SMILES [H]O[As](=O)([O-])[O-]
- H(+) (MNXM1; mnx:PROTON), H, charge 1, SMILES [H+]
- mycothiol (MNXM726899; chebi:16768), C17H30N2O12S, charge 0, SMILES CC(=O)N[C@@H](CS)C(=O)N[C@H]1[C@@H](O[C@@H]2[C@H](O)[C@H](O)[C@@H](O)[C@H](O)[C@H]2O)O[C@H](CO)[C@@H](O)[C@@H]1O
EC numbers: 2.8.4.2 (arsenate-mycothiol transferase)

The same reaction in each source database:
- SABIO-RK 15412: Mycothiol + Arsenate = H2O + Arseno-mycothiol
